A biochemical reaction

Equation:
UMP + Diphosphate <=> Uracil + 5-Phospho-alpha-D-ribose 1-diphosphate

Compounds:
- Diphosphate (C00013, H4P2O7)
- UMP (C00105, C9H13N2O9P)
- Uracil (C00106, C4H4N2O2)
- 5-Phospho-alpha-D-ribose 1-diphosphate (C00119, C5H13O14P3)

Substrate-product pairs:
- UMP / Uracil (RC00063)

Pathways:
- Pyrimidine metabolism (map00240)
- Metabolic pathways (map01100)
- Nucleotide metabolism (map01232)

Name of this reaction: UMP:diphosphate phospho-alpha-D-ribosyltransferase
KEGG reaction R00966

Enzymes:
- uracil phosphoribosyltransferase (EC 2.4.2.9)

Orthologs:
- uracil phosphoribosyltransferase (upp, UPRT, K00761): human UPRT; budding yeast FUR1; Arabidopsis UPP; E. coli upp
- pyrimidine operon attenuation protein / uracil phosphoribosyltransferase (pyrR, K02825)

Cross-references:
- RHEA: 13020
